Proliferation/Clonal Expansion, smooth muscle
Key event 1042, AOP-Wiki

Level of organisation: Cellular
Cell type: smooth muscle cell
Component: process cell proliferation (GO:0008283), object smooth muscle cell (CL:0000192), action increased
Upstream events: relaxation, smooth muscle
Downstream events: Hypertrophy/hyperplasia, smooth muscle

Part of:
- Beta-2 adrenergic agonist activity leading to mesovarian leiomyomas in the rat and mouse (AOP 164, as key event)